Receptor: CNMaR
Organism: Drosophila melanogaster

Ligands in cell-cell communication lists:
1. CNMa: listed by FlyPhoneDB2; other; high rank; annotation